Text mining of the figure suggests these Homo sapiens genes: CD79A, CD80, TLR4, TNF, CD86, IL12A, IL12B, IL6, RELA, SYT1, GORASP1, WNK1, NFKB1, SFTPD, CD5L, SFTPA1, SFTPA2

Caption: Schematic illustration of inhalable hybrid nanovaccines (NVRBD-MLipo) with virus-biomimetic structure against SARS-CoV-2 infection. Nanovesicles are derived from genetically engineered 293T cell expressing RBD (NVRBD), which are further fused with pulmonary surfactant (PS)-biomimetic liposomes containing MPLA (MLipo) to yield NVRBD-MLipo. After inhalable vaccination, NVRBD-MLipo effectively enters alveolar macrophages (AMs) due to its PS-biomimetic property, and induces AMs activation through MPLA-activated TLR4/NF-κB signaling pathway. Furthermore, NVRBD-MLipo elicits T and B cells activation, as well as generates high level of RBD-specific IgG and secreted IgA (sIgA) with broad-spectrum neutralization activity against pseudoviruses, thus boosting protective mucosal immune and systemic immune responses
Paper: Inhalable hybrid nanovaccines with virus-biomimetic structure boost protective immune responses against SARS-CoV-2 variants. Shuqi Wang, et al. J Nanobiotechnology. 2024;22(NA). PMC10898168, S1
Pathway figure: Inhalable hybrid nanovaccines (NVRBD-MLipo) with virus-biomimetic structure against SARS-CoV-2 infection
